An enzyme

Reaction
* a very-long-chain acyl-CoA + NADP+ = a very-long-chain trans-2,3-dehydroacyl-CoA + NADPH + H+

Reactions in KEGG
* (2E)-Octadecenoyl-CoA + NADPH + H+ <=> Stearoyl-CoA + NADP+ (R07761)
* trans-2,3-Dehydroacyl-CoA + NADPH + H+ <=> Long-chain acyl-CoA + NADP+ (R09449)
* Very-long-chain acyl-CoA + NADP+ <=> Very-long-chain trans-2,3-dehydroacyl-CoA + NADPH + H+ (R10828)

Substrates
* very-long-chain acyl-CoA; NADP+

Products
* very-long-chain trans-2,3-dehydroacyl-CoA; NADPH; H+

Pathways
* Fatty acid elongation (map00062)
* Biosynthesis of unsaturated fatty acids (map01040)
* Metabolic pathways (map01100)
* Biosynthesis of secondary metabolites (map01110)

Name of this enzyme: very-long-chain enoyl-CoA reductase
EC 1.3.1.93
Class: Oxidoreductases > Acting on the CH-CH group of donors > With NAD+ or NADP+ as acceptor
Systematic name: very-long-chain acyl-CoA:NADP+ oxidoreductase
Also called: TSC13 (gene name); CER10 (gene name)

Comment
* This is the fourth component of the elongase, a microsomal protein complex responsible for extending palmitoyl-CoA and stearoyl-CoA (and modified forms thereof) to very-long-chain acyl CoAs. cf. EC 2.3.1.199, very-long-chain 3-oxoacyl-CoA synthase, EC 1.1.1.330, very-long-chain 3-oxoacyl-CoA reductase, and EC 4.2.1.134, very-long-chain (3R)-3-hydroxyacyl-CoA dehydratase.

Orthologs
* very-long-chain enoyl-CoA reductase (TER, TSC13, K10258): human TECR; budding yeast TSC13; Arabidopsis CER10

History
* EC 1.3.1.93 created 2012

References
* Kohlwein SD et al. Tsc13p is required for fatty acid elongation and localizes to a novel structure at the nuclear-vacuolar interface in Saccharomyces cerevisiae. Mol Cell Biol 21:109-25 (2001) PMID:11113186
* Gable K et al. Functional characterization of the Arabidopsis thaliana orthologue of Tsc13p, the enoyl reductase of the yeast microsomal fatty acid elongating system. J Exp Bot 55:543-5 (2004) PMID:14673020
* Kvam E et al. Targeting of Tsc13p to nucleus-vacuole junctions: a role for very-long-chain fatty acids in the biogenesis of microautophagic vesicles. Mol Biol Cell 16:3987-98 (2005) PMID:15958487
* Zheng H et al. Disruptions of the Arabidopsis Enoyl-CoA reductase gene reveal an essential role  for very-long-chain fatty acid synthesis in cell expansion during plant morphogenesis. Plant Cell 17:1467-81 (2005) PMID:15829606
